EC 4.4.1.2, homocysteine desulfhydrase (SABIO-RK enzyme)
Other names: L-homocysteine hydrogen-sulfide-lyase (deaminating; 2-oxobutanoate-forming); homocysteine desulfurase; L-homocysteine hydrogen-sulfide-lyase (deaminating)
Class: Lyases > Carbon-sulfur lyases > Carbon-sulfur lyases

Reactions measured:
- H2O + L-Homocysteine <-> NH3 + 2-Oxobutyrate + Hydrogen sulfide